Curated chemical-gene interactions, Comparative Toxicogenomics Database (part 1 of 20)
Organism: Mus musculus

The compound results in increased expression of mRNA:
- A1cf, Aar2, Abca16, Abca5, Abcb8, Abcc12, Abhd14a, Abhd8, Acp2, Acr, Adam15, Adam2, Adam32, Adam5, Adamtsl5, Adap1, Adat1, Adck2, Adcy1, Adcy6, Adcyap1r1, Adgb, Adgrl2, Adgrv1, Adh7, Adprm, Adsl, Agbl2, Agbl5, Agtr1a, Ahcy, Ahdc1, Ak7, Akap11, Akap13, Alkbh5, Alx1, Ambra1, Amt, Angel2, Ankar, Ankdd1b, Ankmy1, Ankrd48, Ankrd45, Anln, Ano1, Ano5, Ano9, Ap1b1, Apba1, Aph1c, Aqp9, Arcn1, Arf3, Arhgap10, Arhgap11a, Arhgap19, Arhgap33os, Arhgef10, Arhgef10l, Arhgef25, Arl14ep, Arl3, Armc3, Armc8, Arsa, Art3, Arv1, As3mt, Aspm, Astn1, Atg101, Atg13, Atg14, Atg4c, Atg9b, Atp13a1, Atp2b4, Atp6v1b2, Atp6v1c2, Atp7b, Atp8b3, Atp8b5, Atr, Atrnl1, Aurka, Aurkb, Aym1, B3galnt2, B9d1, Bahcc1, Baiap3, Bap1, Barhl1, Batf2, Baz1b, Bbs1, Bbs2, Bbs4, Bcas3, Bcdin3d, Bcl2l12, Bcl2l15, Bdp1, Bicdl2, Bin3, Birc2, Bms1, Bod1l, Btaf1, Bub1b, Tspoap1, C2cd2l, C2cd4b, Caap1, Cabin1, Cacng5, Camk1d, Cand1, Cap1, Capn11, Capns2, Caps2, Card6, Cars1, Casp2, Catip, Catsperb, Catsperg1, Catsperg2, Cbll1, Cbx8, Ccar2, Cfap263, Ccdc13, Gm57858, Ccdc146, Odad3, Ccdc166, Ccdc18, Ccdc180, Ccdc38, Ccdc39, Ccdc40, Ccdc42, Mix23, Ccdc60, Drc2, Ccdc81 (PMID 34319233)
- Ccdc89, Cchcr1, Ccna1, Ccnf, Ccp110, Cd27, Cd5l, Cdc20, Cdc23, Cdc42bpg, Cdc42ep3, Cdc5l, Cdca8, Cdk1, Cdk20, Cdk5rap1, Cdkl1, Cdkl4, Cdkn2d, Cenpe, Cenpf, Cenpl, Cep152, Cep250, Cep44, Cep55, Cep97, Cers3, Cetn1, Cetn4, Cfap43, Cfap45, Cfap46, Cfap52, Cfap53, Cfap58, Cfap65, Cfap69, Cfap70, Cfap73, Cfap74, Cfap97, Chac1, Chac2, Chdh, Chgb, Chst1, Cipc, Cish, Cit, CK137956, Ckap2, Clcc1, Cldn2, Cldn9, Clgn, Clic4, Clmp, Cltc, Cmpk2, Cmtm2a, Cmtr1, Cnnm4, Cnppd1, Cnst, Cntd1, Cntrl, Cog2, Cog6, Cog7, Col11a2, Col16a1, Col4a3, Col4a5, Coq9, Cox8c, Cps1, Cpsf4, Crkl, Crocc, Crtam, Cry1, Cryba2, Csl, Cst6, Cstf2t, Ctc1, Ctr9, Cul9, Cutc, Cyb561, Cyct, Cyp11b1, Cyp2b19, Daw1, Dcaf7, Dcaf8, Dcaf8l, Dcdc2a, Dctn6, Ddx11, Ddx23, Ddx28, Ddx31, Ddx42, Ddx51, Dennd1a, Dennd2c, Dennd3, Dennd4b, Gsdme, Dgkg, Dhx38, Diablo, Dis3l, Dkkl1, Dlec1, Dlgap2, Dlgap5, Dlst, Dmrt2, Dmtf1, Dnaaf1, Dnaaf4, Dnaaf5, Dnah10, Dnah17, Dnah2, Dnah6, Dnah7a, Dnah7b, Dnah8, Dnai1, Dnai2, Dnm3, Dnmt3l, Dock11, Dolpp1, Dpf2, Dpp9, Dpy19l2, Drc7, Dsp, Dtx2, Dync2h1, Dync2li1, Dynlrb2, Dyrk3, Dzank1, Ecd (PMID 34319233)
- Echdc1, Edc4, Edem3, Efcab7, Efcab8, Efcc1, Efhb, Efhc1, Efna3, Eid3, Eif6, Elfn2, Elmod1, Elp3, Emc1, Emilin3, Endou, Enpp4, Epc2, Epor, Eppk1, Eps8l3, Epyc, Eral1, Erbb2, Espl1, Espnl, Ets2, Exd2, Exog, Exph5, Extl2, F3, Faah, Faap24, Fabp9, Faf2, Fah, Niban1, Fam181a, Fam184a, Fam186b, Entrep3, Tasor, Atosa, Fam216a, Fam228a, Fam3d, Fam50b, Fam53b, Fam72a, Fam81a, Sack1d, Sack1h, Fam98b, Fancd2, Fancg, Fanci, Fank1, Fastkd3, Fbln5, Fbp1, Fbxl18, Fbxl20, Fbxo28, Fbxw10, Fbxw9, Fchsd1, Fcna, Fer1l5, Ferd3l, Fgf2, Fgfr3, Fhad1, Fhip2a, Fig4, Flacc1, Flywch1, Fmo4, Focad, Frs3, Fsd1l, Fstl1, Fcsk, Fxr2, Fyco1, Fzd1, Gabarapl2, Gabpa, Gabra5, Galnt18, Galnt3, Ganab, Ganc, Gbp8, Gclm, Gdf5, Gdpd4, Gfi1, Ggnbp1, Gigyf1, Gin1, Gins1, Gins2, Gjc1, Gk2, Glb1l, Glipr1l2, Glyctk, Gmip, Golga1, Gon4l, Gopc, Gp5, Gpatch4, Gpn1, Gpr108, Gpr141, Gpr35, Gpr61, Gpr68, Gpsm2, Grhl2, Gsc, Gsdmc, Gspt1, Gtf2a1l, Gtf3c1, Gtf3c4, Gtf3c5, Gtf3c6, H2az1, H2bc21, Harbi1, Hdac8, Hdgfl1, Hdhd3, Heatr1, Hgd, Hhatl, Hinfp, Hirip3, Hlcs, Hmces, Hmga2, Hmgxb3, Hnrnpm, Hpcal4, Hpgds, Hsf5 (PMID 34319233)
- Hsh2d, Hspa2, Hspa5, Htt, Hus1, Hydin, Ice2, Cilk1, Icosl, Id4, Iffo1, Ift140, Ift172, Igfbp4, Ighmbp2, Ikzf5, Il1a, Il20ra, Il33, Ilf2, Incenp, Inppl1, Ints3, Ipo11, Ipo9, Drc11, Iqcc, Drc10, Iqub, Isoc2a, Itga2b, Itgb3, Itpkc, Izumo4, Jakmip1, Josd1, Jrk, Kbtbd8, Kcnk10, Kcns2, Kctd18, Kctd19, Kctd9, Kdm4d, Kdm5c, Kdm8, Kel, Khnyn, Kidins220, Kif11, Kif18b, Kif20a, Kif23, Kif24, Kif4-ps, Kif5a, Kif7, Kirrel2, Klb, Klhl18, Klhl21, Klhl30, Klhl8, Kmt2b, Kmt2d, Kmt2c, Kndc1, Knl1, Kri1, Krr1, Krt10, Krt18, Krt73, Krt76, Krt78, Lamp3, Larp4b, Lars1, Lca5l, Lclat1, Lct, Ldha, Ldhal6b, Ldhc, Lhfpl3, Lig4, Lin52, Lipt2, Lmtk2, Lnpep, Lpxn, Lrba, Lrch3, Lrp11, Lrp5, Lrrc23, Lrrc32, Lrrc34, Lrrc49, Lrrc61, Lrrc71, Lrriq1, Lrriq4, Lsg1, Lsm8, Luc7l, Ly9, Lypd4, Lztr1, Cfap91, Macc1, Madd, Mag, Magohb, Mak, Maml1, Man1b1, Man2c1os, Map3k5, Mapk11, Mapk8ip2, Mapkap1, Mcm3ap, Mdc1, Mdh1b, Mdn1, Meig1, Meiob, Mettl1, Eef1akmt2, Mettl13, Mettl25, Mfsd12, Mga, Mgat4d, Mib2, Mif4gd, Mindy4, Mir7214, Mir7223, Mir7232, Mir8112, Mis12, Mks1, Mlc1, Mnat1, Moap1, Morc2b, Morn5, Mpdz, Mpi (PMID 34319233)
- Mpp4, Mrgpra4, Mroh2a, Mroh2b, Mroh4, Mroh8, Mrpl44, Msantd2, Mta2, Mthfr, Mtif2, Mtmr14, Mtr, Mtx2, Muc5b, Mug2, Mybl2, Myf6, Myh15, Myo9a, Myt1l, Nab2, Nap1l4, Ncapd2, Ncapd3, Ncaph, Nck1, Ncln, Ncoa3, Ndc80, Ndufaf3, Ndufs1, Nefh, Neil3, Nek2, Nek5, Nelfcd, Nf1, Nfxl1, Ngfr, Nicn1, Nid2, Nkx2-4, Nlrp4f, Nmd3, Nnt, Nob1, Noc4l, Nol11, Nol4l, Nol8, Nolc1, Npc1l1, Nrl, Nsun7, Nudt16l1, Nuf2, Numb, Nup188, Nup210, Nup210l, Nup37, Nup54, Nutm2, Nxt1, Odf2l, Odf4, Or11m3, Or13n4, Or4e1, Or4e2, Or4e5, Or52ac1, Oscp1, P4ha2, Pabpc2, Pabpc6, Pafah2, Pagr1a, Pak4, Palb2, Pan2, Papln, Parp1, Parp12, Pask, Pbk, Pbld2, Pbp2, Pbx4, Pcdha10, Pcdhga3, Pcdhgb5, Pced1a, Pcgf6, Pcid2, Pcnx3, Pcsk4, Pcyt2, Pdcl2, Gatd1, Pde10a, Pde1c, Pde6d, Pdgfa, Pdha2, Pex10, Pex14, Pfkm, Pgap1, Pgf, Pggt1b, Phactr3, Phf13, Phf2, Phf3, Phkb, Phldb3, Pi4kb, Pidd1, Pik3cb, Pik3r3, Pik3r4, Pin1rt1, Pip4p1, Piwil1, Pkmyt1, Pla2g3, Plcd3, Plch2, Plekhm1, Plk1, Plod3, Plrg1, Pnldc1, Pnma1, Pnn, Pno1, Pnpla7, Pnrc2, Pola2, Poldip3, Polg, Polr2b, Polr2e, Pom121l2, Pomt1, Pop7, Ankrd69, Ppfia2 (PMID 34319233)
- Ppip5k1, Ppp1r13l, Ppp1r27, Ppp5c, Ppwd1, Pramel12, Prdx5, Preb, Prepl, Prok2, Proser3, Prpf8, Prps1l1, Prr14l, Prss36, Prss42, Prss43, Prss45, Prx, Psd2, Psg17, Psma8, Psmb1, Psmd3, Ptcd1, Ptch2, Ptchd3, Ptpa, Ptpn20, Ptpn21, Pusl1, Pxt1, Qrich2, Rab11fip5, Rab20, Rab5b, Rabggtb, Rad50, Radil, Rasgrp4, Rassf7, Rbl1, Rbm10, Rbm19, Rbm44, Rbm45, Rbm48, Rce1, Reep4, Rfx2, Rfx4, Rfx8, Rgl2, Rhbdl1, Rhcg, Rhov, Rhpn1, Ric3, Rif1, Rilpl2, Rmst, Rnase10, Rnf112, Rnf32, Rnf34, Rnf40, Rnls, Rock1, Ropn1l, Rp1, Rpa1, Rpap1, Rprml, Rpusd1, Rpusd4, Cnot9, Rrm1, Rrp7a, Rsph1, Rtp1, Rufy1, Rundc3b, Rusc2, Ruvbl1, Rwdd2b, Ryr3, Sae1, Samd7, Scaf1, Scaf4, Scgb2b23-ps, Scly, Scn7a, Scyl2, Sdcbp, Sdhc, Sdhd, Sdr39u1, Sec22a, Sectm1b, Sema3f, Senp2, Setd1b, Setdb1, Setx, Sez6, Sf3a1, Sf3b1, Sf3b3, Sfswap, Sgca, Sgo2a, Sh2b1, Sh3bp5l, Sh3gl1, Shroom1, Sidt1, Skil, Skint3, Slamf7, Slc12a2, Slc12a5, Slc13a5, Slc16a5, Slc19a2, Slc1a7, Slc22a21, Slc25a14, Slc25a31, Slc25a44, Slc28a1, Slc2a3, Slc2a5, Slc2a8, Slc30a5, Slc35a2, Slc35f6, Slc37a1, Slc47a2, Slc4a10, Slc4a4, Slc5a3, Slc7a2, Slc8a1, Slc8a2, Slc9c1, Slco6c1, Smarca4, Smco2, Ppp4r3b (PMID 34319233)
- Smim24, Smpd5, Smu1, Snapc1, Snrnp200, Snupn, Snx11, Snx14, Snx19, Sox17, Spag1, Spag17, Spag6, Spata4, Spdl1, Spdye4a, Spdye4b, Speer1a, Speer4d, Spink2, Spns1, Sppl3, Sprtn, Spsb4, Sptan1, Srrm2, Ssxb1, Ssxb10, Ssxb2, Ssxb3, Ssxb5, Ssxb6, Ssxb8, Stambp, Stk10, Stk11ip, Stk25, Stk4, Stkld1, Stmn1, Stom, Strc, Susd2, Swap70, Syna, Syne1, Syne2, Synj1, Szt2, Taf1c, Taf8, Tafa4, Tango2, Tbc1d10a, Tbccd1, Tbp, Tbx6, Tcam1, Tcea2, Tchp, Tctn1, Tdpoz3, Tdrd6, Tekt1, Tekt3, Tekt4, Tesk1, Tex16, Them4, Them6, Thg1l, Timm10, Timm44, Tjap1, Tkfc, Tktl2, Tlx1, Tmbim7, Tmco6, Tmed8, Tmem127, Tmem130, Tmem17, Tmem186, Vma12, Tmem202, Tmem230, Tmem235, Cdc50c, Tmem38b, Tmem39a, Tmem63c, Tmprss11d, Tmprss5, Tmprss7, Tnfaip1, Toe1, Top2a, Top3a, Toporsl, Tor1a, Tpx2, Traf2, Trafd1, Trank1, Trappc12, Trappc8, Trim11, Trim23, Trim33, Trit1, Trmt13, Trmt1l, Trmt44, Trpc4ap, Trpv1, Trrap, Tsen15, Tsnaxip1, Tspyl4, Ttc12, Ttc21b, Ttc33, Ttc8, Tti1, Ttll13, Ttll6, Tuft1, Txlna, Tysnd1, Tyw1, Tyw5, Ube2d2b, Ube2o, Ubiad1, Uggt2, Ugt2b34, Uhrf2, Unc13c, Unk, Urah, Urb1, Urb2, Urm1, Usb1, Usp10, Usp11, Usp19, Usp5, Utp14b (PMID 34319233)
- Vangl2, Vcp, Vldlr, Vmn2r70, Vps11, Vps39, Vps45, Vwa1, Wdr19, Wdr3, Wdr33, Dync2i2, Wdr47, Wdr6, Skic8, Dnai3, Wdr73, Wdr93, Wnt5b, Wrap73, Wrn, Xpot, Xrcc4, Xrcc5, Xrn1, Ybx2, Yes1, Yipf5, Yipf7, Ykt6, Ypel1, Ythdf1, Map3k20, Zan, Zap70, Zbtb32, Zbtb40, Zbtb42, Zbtb49, Zbtb5, Zc3h3, Zc3h7a, Zcchc12, Zcchc14, Zdhhc17, Zer1, Zfp180, Zfp202, Zfp213, Zfp26, Zfp287, Zfp39, Zfp407, Zfp408, Zfp42, Zfp420, Zfp445, Zfp518a, Zfp608, Zfp609, Zfp62, Zfp646, Zfp661, Zfp668, Zfp748, Zfp772, Zfp819, Zfp820, Zfp94, Zfp955a, Zfp955b, Zfp956, Zfyve16, Zkscan14, Zkscan7, Zmynd10, Zscan21, Zscan25 (PMID 34319233)
- Aard, Abhd12, Aco2, Acot7, Acsbg1, Actb, Adgrg1, Adipor1, Adprh, Adrm1, ADSS, Aga, Aig1, Akr1b1, Akr1c14, Akr1cl, Alad, Aldh7a1, Aldoa, Alg1, Alkbh1, Amfr, Amh, Amhr2, Amn1, Amz2, Anapc11, Anapc13, Angptl4, Angptl6, Anxa6, Ap2m1, Ap2s1, Aplp2, Apoo, Arf1, Arf5, Arf6, Arglu1, Arhgap31, Arl14epl, Arl2, Armcx2, Arxes2, Asah1, Asnsd1, Atf3, Atf6b, Atg4b, Atox1, Atp1a1, Atp2b1, Atp5f1b, Atp5mc1, Atp5mc3, Atp5pd, Atp5pf, Atp5mf, Atp5mg, Atp5me, Atp5po, Atp6ap1, Atp6ap2, Atp6v0b, Atp6v0e, Atp6v0e2, Atp6v1f, Atp6v1g1, Atp5if1, Atraid, Atxn7l3b, Axl, AY036118, B2m, B3galnt1, Bace2, Bag6, Bambi, Bcam, Bcap31, Bcat2, Bckdk, Bhlhe41, Birc5, Bloc1s1, Bmp1, Bmp4, Bola1, Bola2, Bola3, Bst2, Btf3l4, Btg1, Bud31, Bzw2, C1d, C1qtnf12, Calm1, Calm2, Camk2d, Camp, Capza2, Capzb, Ca9, Card19, Cbx3, Ccdc107, Ccdc12, Ccdc124, Ccdc61, Ccnd3, Ccno, Ccnt2, Ccs, Cd151, Cd164, Cd164l2, Cd200, Cd24a, Cd320, Cd63, Cd82, Cdc34, Cdip1, Cdipt, Cdk6, Cdkn1c, Cebpzos, Celf2, Cenpm, Cenpx, Cercam, Cers2, Cers5, Ces2g, Chchd1, Chchd10, Chchd2, Chchd4, Chchd7, Chic2, Chka, Chpf, Cib2, Cirbp, Cited2, Cited4, Ckap4, Ckb, Cklf (PMID 33754040)
- Cks2, Cldnd1, Cln3, Clptm1, Cmc2, Cmtm3, Cmtm7, Cnbp, Cnn3, Cnpy2, Coa3, Col18a1, Col6a1, Col6a2, Col8a1, Col9a2, Colgalt1, Commd1, Commd4, Comt, Cope, Cops7a, Cops9, Copz1, Cox14, Cox17, Cox4i1, Cox4i2, Cox5a, Cox5b, Cox6a1, Cox6b1, Cox6c, Cox7a1, Cox7a2, Cox7a2l, Cox7b2, Cox7c, Cox8a, Cpe, Cpeb1, Cpq, Cpxm1, Crabp1, Creb3, Crip2, Crlf1, Crlf2, Crnkl1, Crygb, Cspg5, Cst12, Cst8, Cst9, Cstb, Ctbp1, Ctsa, Ctsb, Ctsl, Ctsz, Cuta, Cyb5r3, Cyba, Dad1, Dag1, Dazap2, Dazl, Dbn1, Dctn3, Dctpp1, Dcxr, Ddit4, Ddost, Ddrgk1, Ddt, Ddx3x, Ddx47, Ddx50, Defb19, Degs1, Derl1, Derl3, Dgcr2, Dhrs7, Dhx30, Dmrtc2, Dnajb1, Dnajb11, Dnajb9, Dnajc19, Dnajc8, Dnpep, Dppa3, Dppa5a, Dram2, Drg1, Dtnb, Dtx3, Dusp12, Dusp9, Dynll2, Dynlrb1, Dynlt1a, Dynlt1c, Dynlt1f, E2f4, E4f1, Ebpl, Edem2, Edf1, Eef1g, Eef2, Efemp2, Egr1, Eif1, Eif3e, Eif3f, Eif3g, Eif3j1, Eif3k, Eif4a1, Eif4a2, Eif4ebp1, Elavl1, Eln, Elob, Eloc, Elovl1, Elp5, Emc10, Emc4, Emc7, Emp3, Enpep, Epdr1, Erg28, Ergic2, Ergic3, Erh, Eri3, Erp29, Erp44, Etfb, Etnk2, Eva1b, Ewsr1, Ext2, F11r, Faim, Fam220a (PMID 33754040)
- Ciao2b, Fbn2, Fcgrt, Fetub, Figla, Fis1, Fkbp10, Fkbp1a, Fkbp2, Fkbp8, Flot1, Fmc1, Fmr1nb, Folr1, Fos, Fras1, Fst, Fth1, Ftl1, Fundc2, Fus, Fut8, Fxyd6, G6pc3, Gaa, Gabrr1, Gadd45gip1, Gatm, Gc, Gdi1, Gdi2, Gemin7, Get3, Get4, Gfer, Gja1, Glmp, Glt8d1, Gnb1, Gnb2, Gng13, Gpaa1, Gpm6b, Gpx4, Gpx7, Gpx8, Grcc10, Grn, Gsr, Gsta4, Gstm6, Gstp1, Gstp2, Gtf2e2, Gtsf1, Guk1, H13, H1f0, H1f8, H2ac18, H2ac25, H2aj, H2bc4, H2-K1, H3f3b, Hcfc1r1, Hcst, Hdac3, Hexa, Higd1a, Higd2a, Hint1, Hint2, Hmga1b, Hmgn2, Hnrnpdl, Hnrnpk, Hnrnpl, Hpcal1, Hs3st1, Hs6st2, Hsbp1, Hsd17b10, Hsd17b8, Hspe1, Htra1, Hyal2, Hypk, Iah1, Id2, Id3, Idh3g, Ier2, Ier3ip1, Ifi27, Ifitm1, Ift22, Ift27, Igfbp2, Il11ra1, Immp1l, Impdh2, Inha, Insig1, Iscu, Itfg1, Itga6, Itm2b, Itm2c, Ivns1abp, Jagn1, Jam3, Jkamp, Jpt1, Jun, Junb, Jund, Kat2a, Kazald1, Kctd14, Kdelr1, Kdelr2, Klf2, Klhdc8b, Kpna2, Krt19, Krtcap2, Lage3, Lamp1, Lamtor2, Lamtor4, Lamtor5, Laptm4a, Laptm4b, Ldhb, Leprot, Lgals2, Lgals7, Lgals9, Lgmn, Lgr4, Lhx8, Lman2, Lman2l, Lockd, Lpcat3, Lrp10, Lrpap1, Lrrc41, Lrrn1 (PMID 33754040)
- Lsm4, Lsm5, Lsm6, Lsm7, Lsr, Ly6d, Ly6e, Ly6k, M6pr, Macrod1, Maf1, Mageb4, Maged1, Maged2, Malat1, Manf, Map1b, Mapk13, Marcksl1, Marf1, Mat2b, Matn2, Mbd3, Mboat2, Mboat7, Mbtps1, Mcee, Mdfi, Mdh2, Mdk, Mea1, Med28, Meg3, Mesd, Metrnl, Mettl24, Mfap2, Mfge8, Slc75a1, Mgp, Mgst1, Mgst3, Mia, Mien1, Mif, Micos10, Minpp1, Mlf2, Mmp11, Mmp14, Mmp23, Morf4l1, Morf4l2, Mphosph6, Mpnd, Mpzl1, Mrpl14, Mrpl23, Mrpl27, Mrpl28, Mrpl33, Mrpl37, Mrpl42, Mrpl52, Mrpl55, Mrpl57, Mrps11, Mrps14, Mrps16, Mrps17, Mrps18c, Mrps21, Mrps24, Mrps26, Kdg4, Msx1, Mtch2, Mtdh, Mycbp, Mydgf, Myl12a, Myl6, Naa38, Naglu, Napa, Naxe, Nbdy, Nbl1, Ncam1, mt-Nd1, Ndufa1, Ndufa11, Ndufa12, Ndufa13, Ndufa2, Ndufa5, Ndufa6, Ndufa7, Ndufa8, Ndufb10, Ndufb11, Ndufb2, Ndufb3, Ndufb4, Ndufb5, Ndufb6, Ndufb7, Ndufb8, Ndufb9, Ndufc1, Ndufc2, Ndufs2, Ndufs5, Ndufs6, Ndufs7, Ndufs8, Ndufv3, Nectin2, Nedd8, Nenf, Ngp, Nhp2, Nktr, Nme1, Nme2, Nnat, Nop10, Nop53, Notch2, Npdc1, Npm3, Nradd, Nrtn, Nsg1, Nsmce3, Nt5c3, Nubp1, Nudt14, Nudt21, Nutf2, Oaz1, Oaz2, Obsl1, Ociad1, Ogt, Ostc, Otub1, Oxa1l, P3h1, P3h4 (PMID 33754040)
- Pabpn1, Padi6, Pak3, Park7, Parp4, Pbxip1, Pcbd2, Pcbp1, Pcbp2, Pck2, Pcna, Pcolce, Pdcd4, Pdia4, Pdia6, Pdpn, Pebp1, Pfdn1, Pfdn4, Pfdn5, Pfdn6, Pfn1, Pglyrp1, Pgrmc1, Phb1, Phgdh, Phlda1, Phpt1, Pigs, Pigt, Pigu, Pigx, Pigyl, Pik3ip1, Pin1, Pin4, Pinlyp, Pld3, Plpp3, Pnisr, Pofut2, Poldip2, Pole3, Pole4, Polr2f, Polr2g, Polr2i, Polr2j, Polr2l, Polr3k, Ppdpf, Ppic, Ppp1ca, Ppp1cb, Ppp1cc, Ppp1r11, Ppp2r1a, Ppp2r3d, Ppp4c, Prdx1, Prdx3, Prdx4, Prkcd, Prkcsh, Prnp, Prr13, Prr19, Prss35, Prss50, Psap, Psenen, Psma1, Psma3, Psma7, Psmb2, Psmb3, Psmb6, Psmb7, Psmc1, Psmg4, Ptgds, Ptk7, Ptov1, Ptp4a1, Ptpn18, Ptrhd1, Pttg1, Qrich1, Qsox1, R3hdml, Rab11a, Rab11b, Rab1a, Rab24, Rab5a, Rab6a, Rabac1, Raly, Ramp1, Ramp2, Ranbp1, Rangrf, Rasd1, Rbakdn, Rbbp6, Rbbp7, Rbm39, Rbm4b, Rbm7, Rbx1, Rcn1, Rcn2, Rcn3, Rec114, Reep5, Reg2, Rer1, Retreg2, Rfc2, Rgs2, Rhd, Rhox1, Ring1, Rnaset2a, Rnaset2b, Rnf7, Romo1, Rpa2, Rpl10, Rpl11, Rpl13, Rpl13a, Rpl14, Rpl18a, Rpl22l1, Rpl23a, Rpl26, Rpl27, Rpl3, Rpl31, Rpl36, Rpl36a, Rpl36al, Rpl37, Rpl37a, Rpl4, Rpl41, Rplp0, Rplp2, Rpn2, Rpp21 (PMID 33754040)
- Rpp25, Rpp30, Rps11, Rps14, Rps15, Rps17, Rps18, Rps19, Rps23, Rps25, Rps27, Rps27l, Rps27rt, Rps28, Rps3, Rps5, Rps6, Rraga, Rras2, Rsl24d1, Rspo1, Rsrp1, S100a11, S100z, Sap18, Saraf, Scap, Sdc2, Sdc4, Sdf2, Sdf4, Sdha, Sdhaf4, Sdhb, Sec11a, Sec61a2, Sec61b, Sec61g, Sec62, Selenbp1, Selenoh, Selenok, Selenop, Selenos, Selenow, Sem1, Sema3c, Serf2, Serinc1, Serinc3, Serpine2, Serpinf1, Serpinh1, Setd4, Sf3a2, Sf3b4, Sft2d1, Sfxn3, Sgce, Sgms1, Sh3bgrl3, Shisa5, Siah1b, Sigmar1, Sil1, Sirt3, Skp1, Slbp, Slc18a2, Slc24a5, Slc25a4, Slc25a5, Slc35a1, Slc35b1, Slc35b2, Slc38a2, Slc39a1, Slc3a2, Slc40a1, Slc4a2, Slirp, Smdt1, Smim1, Smim7, Smoc1, Smpdl3b, Snapc2, Snapin, Snf8, Snhg20, Snrnp25, Snrnp48, Snrpb, Snrpb2, Snrpc, Snrpd2, Snrpf, Snrpg, Snx12, Snx15, Socs2, Socs3, Sod1, Sohlh1, Son, Sox4, Sparc, Spcs1, Spcs2, Spint2, Spr, Sqstm1, Srp14, Srsf2, Srsf6, Srsf7, Ssr2, Ssr4, Znrd2, St3gal5, St3gal6, Stard5, Stt3a, Stub1, Stxbp2, Sub1, Sult1c1, Sumo2, Sumo3, Susd3, Swi5, Syce3, Sycp3, Syngr2, Sypl1, Taf13, Taf7l, Tapbp, Tbcb, Tbcc, Tceal8, Tceal9, Tcl1, Tead2, Tecr, Tenm4, Tex101, Tex12, Tex19.1, Tex264 (PMID 33754040)
- Tex30, Tgfb1i1, Tgfbr3l, Tgif1, Thap4, Tia1, Tifa, Timm10b, Timm13, Timm8b, Tle2, Tle6, Tm2d1, Tm2d2, Tm2d3, Tm9sf2, Tmbim4, Tmbim6, Tmed1, Tmed10, Tmed2, Tmed3, Tmed4, Tmed7, Tmed9, Tmem106c, Tmem123, Tmem138, Tmem147, Tmem151a, Tmem160, Tmem165, Tmem171, Tmem175, Tmem176a, Tmem176b, Tmem205, Pacc1, Tmem208, Tmem242, Tmem256, Tmem258, Tmem33, Tmem50a, Tmem51, Tmem9, Tmem9b, Tmsb10, Tmx1, Tmx2, Tnni3, Tomm20, Tomm6, Tomm7, Tpgs1, Tpi1, Tpm4, Tpp1, Tpst2, Tra2a, Tra2b, Tram1, Trappc2, Trappc2l, Trappc6a, Tril, Trim28, Trim35, Tsc22d1, Tsc22d3, Tsen34, Tsfm, Tsga10ip, Tspan13, Tspan3, Tspan31, Tspan6, Tspan7, Tst, Ttc14, Ttyh2, Tuba1a, Tuba1b, Tubb2b, Tubb5, Tusc3, Txndc12, Txndc15, Txndc5, Uba52, Ubb, Ube2a, Ube2d2a, Ube2d3, Ube2e1, Ube2g1, Ube2n, Ube2s, Ube2w, Ubl4a, Ubl5, Ubl7, Uchl1, Ucp2, Unc50, Upk1b, Upk3b, Uqcc2, Uqcc3, Uqcr10, Uqcr11, Uqcrc1, Uqcrh, Uqcrq, Urod, Use1, Atp5mk, Usp50, Vamp8, Vkorc1, Vma21, Vps28, Wbp1, Wbp2, Wdr89, Wfdc1, Wfdc10, Wfdc15a, Wnt6, Wt1, Xist, Yif1a, Yif1b, Yipf4, Yod1, Ypel3, Ywhah, Ywhaq, Zbtb20, Zdhhc20, Zfand6, Zfp207, Zfp787, Zg16, Zp1, Zp2, Zp3 (PMID 33754040)
- Abcb1b, Abcg2, Abhd2, Abhd4, Abraxas2, Acaa1b, Acacb, Acadl, Acadvl, Acat2, Acly, Acot13, Acot2, Acot3, Acot8, Acsf2, Acsl3, Acss2, Acss3, Actg1, Adam11, Afmid, Akr1c12, Akr1c19, Anxa7, Ap3s1, Apool, Arpp19, Aspa, Atp5if1, Baiap2l1, Bcl3, Blvrb, Bri3bp, Bsg, Capns1, Casz1, Cd9, Cdkl2, Cdv3, Ces1d, Ces1g, Ces2a, Ces2c, Ces3a, Chrna2, Clybl, Cox6b2, Cox7b, Crat, Creg1, Csad, Csrp3, Cst3, Ctps2, Ctsc, Ctse, Ctsh, Cyb5b, Cycs, Cyp2b9, Cyp2c37, Cyp2c38, Cyp2c39, Cyp2c55, Cyp3a13, Cyp3a41a, Cyp3a44, Cyp4a12b, Cyp4a31, Cyp4a32, Cyp51, Cyp7a1, Cyp8b1, Dcaf12l1, Decr1, Decr2, Defb35, Dhfr, Dhrs4, Dock6, Dpy30, Dynll1, E2f3, Eaf1, Eeig1, Efna1, Elovl3, Entpd5, Ephx1, Ephx2, Erfe, Fabp5, Fam185a, Fdft1, Fdps, Fgl1, Fitm1, Fitm2, Folr2, G0s2, G3bp2, Gadd45b, Gale, Gas6, Gda, Gde1, Gdf15, Ghitm, Gstk1, Gstm3, Gstm4, Gstm5, Hacd3, Hadh, Hadha, Hadhb, Hibch, Hip1r, Hmgcl, Hmgcr, Hook2, Hp, Hprt1, Hsd17b11, Hsd17b7, Hsd3b3, Hsdl2, Hspa1b, Hspb1, Hspd1, Htatip2, Idi1, Ifi27l2b, Ifitm2, Ifnar2, Igfbp1, Impact, Inmt, Irf6, Isyna1, Kdsr, Keg1, Krt23, Lcn2, Ldhd, Lgals1, Lgals4, Lipg, Lmo4 (PMID 19850644)
- Lpin2, Lss, Mad2l2, Maoa, Map3k14, Mapk15, Me1, Micu2, Mmd, Mogat1, Mpp1, Mrpl15, Mrpl54, Mrps18a, Msmo1, Mvd, Mvp, Ndrg1, Ndufa3, Ndufaf2, Nipsnap3a, Nln, Nsdhl, Nt5dc2, Nucb1, Oplah, Orm2, Orm3, Ormdl3, Paqr9, Pctp, Pdk4, Pgap2, Phospho1, Pi4k2b, Pigp, Pim3, Pla2g6, Plekhb1, Pmvk, Pnkd, Pnpo, Pnrc1, Pold2, Pomp, Por, Ppl, Ppp2r5c, Prlr, Psmd14, Psme1, Pter, Qpct, Rab9, Rad51b, Raet1d, Ralgps2, Raph1, Rarres1, Rcan2, Rdh11, Rdh16, Rdh9, Retsat, Rfk, Rnf125, Rogdi, Rpl35, Rps15a, Rps24, Rxylt1, S100a10, S100a8, S1pr1, Saa1, Saa2, Saa3, Sc5d, Scpep1, Sds, Sec14l2, Sel1l3, Selplg, Serinc2, Serpina7, Sh3bgrl2, Slc25a33, Slc27a1, Slc39a5, Slc41a2, Slc44a1, Slc44a3, Slc6a16, Slc6a9, Smap1, Sms, Snhg11, Snord1c, Snx7, Spc25, Spon2, Sumo1, Suox, Tfpi2, Thnsl2, Tma7, Tmem184a, Tmem254, Tmem59, Tmem98, Tmt1b, Tor1aip1, Ttc3, Txnl1, Ube2l6, Ubqln1, Uchl3, Uck1, Ugdh, Ugt1a9, Ugt3a1, Usf2, Usp14, Vegfb, Vim, Vmn1r37, Vnn3, Wdr55, Wdr72, Yaf2, Ybx1, Chchd2l2, Zfp61, Zswim7, Zwint (PMID 19850644)
- Actn2, Adra2b, Ampd1, Bnc1, Casq1, Ccl8, Ccr2, Cd180, Cd200r1, Cda, Cdh2, Chp2, Ciita, Ckm, Ckmt2, Clec12a, Clec4a1, Clec7a, Cmya5, Cxcl13, Cyp2u1, Ddx60, Dlk1, Dnajc6, Dock10, Fam167a, Fam78a, Fcrl2, Flrt2, Fmnl1, Galr1, Gbp2, Gbp2b, Gbp4, Gpc2, Gpm6a, Grk1, H2-Eb1, Hlx, Hmcn1, Htr5b, Itgax, Itm2a, Kcnk18, Kcnk4, Klhl31, Klrd1, Lum, Mybpc2, Myh1, Myh2, Myl1, Myl3, Mylk2, Mylk4, Mylpf, Myom2, Myot, Myoz1, Myrf, Ncr1, Nubpl, Obscn, Or6c74, Or7g32, Pcdh15, Pcdh18, Pkia, Ppp1r3a, Prkg2, Pvalb, Pygm, Ralyl, Rbp2, Rgs8, Ripor1, Rnf152, Ryr1, S100a4, Scn4a, Slco1a6, Sp100, Srl, Stk-ps2, Sulf1, Svep1, Tap1, Thbs4, Tnfrsf14, Tnnc2, Txlnb, Vwce, Wdr95, Wipf1, Xirp2, Zfp395 (PMID 28085963)
- Abat, Add1, Anxa1, Apaf1, App, Bgn, Bmf, Casp6, Casp7, Cav1, Cd81, Clu, Ctsd, Dcn, Ebp, Erbb3, Fdxr, Foxo3, Gadd45a, Gpx1, Ifitm3, Irak1, Ninj1, Plppr4, Ppp3r1, Ppt1, Psen2, Ptpre, Rap2b, Rhbdf2, Rrad, Sat1, Sdc1, Sesn1, Slc7a11, Steap3, Tcn2, Tgfb1, Timp1, Timp2, Tnfrsf12a, Tnni1, Tspyl2, Vdr, Vwa5a, Zbtb16 (PMID 33162236)
- Acaca, Acss1, Ccl22, Ccr7, Cd19, Cd22, Cd226, Cd3d, Cd4, Cd6, Cd69, Cd79a, Cd8a, Cxcr2, Cxcr4, Dnaja1, Dnajb13, Dnajb14, Dnajc13, Hspa13, Il10ra, Il13ra1, Il15, Il16, Il18r1, Il1r1, Il21r, Il22ra2, Il27ra, Il2ra, Il2rb, Il2rg, Il4ra, Il7r, Insr, Irs2, Lepr, Acadm, Pdha1, Pdhx, Serp1, Slc25a29, Slc25a32, Slc25a48, Slc7a5 (PMID 35550907)
- Acaa1a, Acadm, Acot1, Acox1, Alas1, Atp5f1b, Cd36, Cpt1a, Cpt2, Cyp26a1, Cyp2b13, Cyp2c29, Cyp2j5, Cyp3a11, Cyp4a12a, Dbi, Ech1, Eci1, Eci2, Ehhadh, Elovl5, Fabp1, Fabp2, Fabp4, Fads2, Fas, Gstm1, Gstt2, Gstt3, Hacl1, Hmgcs1, Hmgcs2, Hsd17b4, Insig2, Lpl, Nr1d1, Pex11a, Pltp, Scd1, Slc25a20, Tspo, Vnn1 (PMID 19245819)
- Asb6, Babam2, Bbs10, Brap, Cblb, Cct3, Cct6a, Dnah1, Dnaja2, Dnajc12, Dtl, Enc1, Fbxo21, Fbxo30, Fbxo9, Fkbp5, Grpel2, Hectd1, Hecw1, Herc6, Hsp90aa1, Hspa8, Hspb6, Hspb8, Idh2, Map1lc3a, Map4k1, Marchf6, Pja2, Psmd13, Psmd4, Rffl, Rnf14, Rnf19a, Stip1, Tor1b, Tor3a, Trp53inp1, Usp20, Usp38 (PMID 21318169)
- Mir125b-1, Mir141, Mir150, Mir182, Mir188, Mir1933, Mir1981, Mir204, Mir212, Mir219a-1, Mir24-1, Mir26a-2, Mir301b, Mir3099, Mir331, Mir3475, Mir425, Mir463, Mir465, Mir467e, Mir491, Mir494, Mir598, Mir6540, Mir6956, Mir6997, Mir702, MIR743A, Mir877, Mir93 (PMID 32105654)
- Agt, Apoe, Arrb1, Casp9, Ccr5, Cd74, Cx3cr1, Edn1, Fcgr2b, Gadd45g, Glo1, Grina, H2-Aa, Hsp90ab1, Ints1, Ltbr, Map2k1, Meis3, Mgmt, Nrbp2, Pdgfrb, Plac8, Ptges, Rhoa, Rxra, S100a9, S100b, Tmf1, Xdh (PMID 26845775)
- Adamts1, Aldoc, Bcap29, Bhlhe40, Btg2, Dusp1, Dusp18, Errfi1, Gem, Gpr176, Hacd4, Ier3, Ifi44, Klf6, Ndufs5-ps, Pcdh20, Phyhip, Pygl, Rigi, Smad7, Smim8, Ttc38, Zfp36, Zfp367 (PMID 35716406)
- Acox2, Acsl5, Acsm3, Cs, Dlat, Eno1, Fabp3, Gapdhs, Gpd2, Hk2, Pdhb, Pgk2, Pkm, Slc27a6, Slc2a4, Ucp3 (PMID 30284816)
- Adamts19, Esx1, Fmo1, Itih5, Kcnab2, Klk1b21, Klk1b22, Klk1b24, Klk1b27, Lrfn3, Mrs2, Rpl35a, Sgsh, Tfb1m, Unc45b (PMID 32235866)
- Cyp19a1, Fggy, Hjurp, Hsd17b2, Ifi27l2a, Ifit1, Ifit2, Irf7, Isg15, Jchain, Lamc2, Ripor3, Syndig1, Trim30d, Usp18 (PMID 27405655)
- Adam24, Adam26a, Bcl2l11, Dbil5, H2bc1, Hormad1, Nanos3, Pdilt, Prm3, Spaca1, Tex15, Tnp1, Topaz1 (PMID 36087924)
- Ccl4, Ccl5, Cgas, Csf2, Cxcl10, Cxcl2, Irf3, Prkn, Sting1, Trp53, Xbp1 (PMID 36583613)
- Dnm1l, Mfn1, Mfn2, Nrf1, Opa1, PARK, Pink1, Sirt1, Sirt2, Sirt7, Tfam (PMID 33908429)
- A2m, Cacna1b, Cdca2, Fosb, Hesx1, Ins2, Ntrk1, Rbpjl, Sprr2a2, Tnfrsf8 (PMID 33484791)
- Bad, Bcl2, Bcl2l10, Bok, Casp3, Casp8, Ccna2, Ccnd2, Ccne1, Cdk4 (PMID 25701202)
- Asz1, Cdkn1a, Fgf9, Mael, Morc1, Mov10l1, Pou5f1, Smo, Tdrd5 (PMID 28123099)
- Brca1, Brca2, Igf2bp1, Mettl3, Mettl4, Rad54l, Wtap, Xrcc6, Ythdc1 (PMID 36423848)
- Cdh5, Col1a2, Emilin1, Fbn1, Htra3, Pde3a, Pmepa1, Tgfbr3, Thbs1 (PMID 33234378)
- Ahnak, Aldh1l1, Bhmt, Lamb2, Lamc1, Lrp1, Sult1e1, Tkt (PMID 36356568)
- Abcb1b, Cyp27a1, CYP2C19, CYP2C8, CYP2C9, CYP3A5, CYP3A7 (PMID 39109301)
- Adrb1, Adrb2, Adrb3, Lipe, Nr4a1, Ppargc1a, Ucp1 (PMID 32522588)
- Aldh1a1, Aldh1a7, Aldh1b1, Aldh3a2, Aldh4a1, Aldh6a1, Aldh9a1 (PMID 17998271)
- Ca13, Ccnb1, Il1rl1, Orm1, Phex, Scarb1, Slc2a1 (PMID 19000923)
- Cat, Gclc, Gss, Nfe2l2, Nup62, Sod2 (PMID 35917956)
- Cdx2, Eomes, Gata3, Gdf9, Lif, Lifr (PMID 28286118)
- Acaa2, Gpd1, Ing5, Myh14 (PMID 37810885)
- Acsl4, Atg5, Hif1a, Trf (PMID 34863575)
- Ccl2, Il17a, Il6, Tnf (PMID 33497755)
- Cebpa, Fasn, Pparg, Srebf1 (PMID 23277027)
- Cyp2b10, Nqo1, Nr1i2, Nr1i3 (PMID 17627975)
- Esr1, Mlh1, Rad51, Spo11 (PMID 28771232)
- Ace, Ednra, Nos3 (PMID 28842438)
- Adcy7, Foxo6, Sod3 (PMID 33360214)
- Ahr, Cyp1a1, Cyp1b1 (PMID 32884073)
- Ass1, Hsd17b3, Ugt1a6a (PMID 34595713)
- Bcl6, Maf, Sh2d1a (PMID 31403359)
- Cdkn2a, Cyp11a1, Star (PMID 34492810)
- Dnmt1, Dnmt3a, Dnmt3b (PMID 19912166)
- Esr2, Nr0b1, Nr0b2 (PMID 25975992)
- Ffar2, Gper1, Il1b (PMID 34600010)
- Hnrnpa0, mt-Nd6, Ybx3 (PMID 38008054)
- Itga1, Itga5, Itga9 (PMID 37975621)
- Kit, Mtor, Pdpk1 (PMID 24804967)
- Mir151, Mir17, Mirlet7b (PMID 29385306)
- Mlkl, Ripk1, Ripk3 (PMID 35659966)
- Ugt1a1, Ugt1a6a, Ugt2b36 (PMID 19144771)
- Acsl1, Plin2 (PMID 32325186)
- Aifm1, Lyz1 (PMID 36209858)
- Arnt, Cyp2e1 (PMID 36403809)
- Ascl4, Trf (PMID 36696656)
- Avp, Fgf17 (PMID 32303808)
- Ccnd1, Egfr (PMID 39515621)
- Cga, Nr5a1 (PMID 37812459)
- Ctnnb1, Wnt4 (PMID 26219507)
- Cyp17a1, Hsd3b1 (PMID 24393508)
- Flna, Furin (PMID 34718101)
- Fshb, Lhb (PMID 22147016)
- Gpc4, Tbx15 (PMID 28105114)
- Ifng, Il10 (PMID 23892333)
- Igf1r, Vamp4 (PMID 26630026)
- Mt1, Mt2 (PMID 15294341)
- Abcb4 (PMID 9210621)
- Abcc3 (PMID 15833929)
- Abcc8 (PMID 35457000)
- Afp (PMID 20307648)
- Ar (PMID 36774801)
- Bax (PMID 24458533)
- Crhr1 (PMID 26168342)
- Cyp1a2 (PMID 34670089)
- Cyp4a10 (PMID 11356909)
- Cyp4a14 (PMID 15919853)
- Dio3 (PMID 35354077)
- Drd1 (PMID 31022410)
- Fgf21 (PMID 20123618)
- Foxl2 (PMID 27495896)
- G6pc1 (PMID 30660623)
- Gcg (PMID 36674557)
- Hmox1 (PMID 24646702)
- Igf1 (PMID 31211961)
- Il4 (PMID 19382104)
- Lep (PMID 22588786)
- Mapk8 (PMID 30691201)
- Mki67 (PMID 24496636)
- Muc1 (PMID 30680337)
- Nr1h3 (PMID 25949234)
- Ppara (PMID 25689681)
- Ptgs2 (PMID 35500696)
- Pycard (PMID 36610486)
- Slc2a2 (PMID 31706747)
- Tmsb4x (PMID 33526986)

The compound results in decreased expression of mRNA:
- Aard, Aass, Abat, Abca1, Abca8a, Abca9, Abcd3, Abra, Abracl, Acads, Acot12, Acp5, Acsbg1, Acsf2, Acta2, Actrt3, Adam4, Adam6a, Adam6b, Adamts1, Adamts12, Adamts9, Adamtsl3, Adgra1, Adgrf5, Adh1, Adh6-ps1, Adig, Adk, Adora1, Adora3, Adra1d, Agfg2, Agpat4, Agt, Aifm1, Ajuba, Akap17b, Akr1a1, Akr1b8, Akr1cl, Alas2, Aldh1b1, Aldh8a1, Aldoc, Alpk2, Alx4, Amhr2, Amigo2, Ammecr1, Amot, Ank, Ankrd37, Ano2, Ano3, Anp32e, Anxa11, Anxa5, Aoc2, Apba2, Apcdd1, Aph1a, Apln, Apoe, Arf5, Arhgap18, Arhgap30, Arhgap31, Arhgap32, Arhgap42, Arhgef28, Arl4d, Arl5a, Arl8a, Armc7, Armcx2, Armcx4, Arpp19, Arvcf, Arxes2, Asah2, Asic2, Bnc1, Asns, Atf6, Atg16l1, Atp1a1, Atp1a2, Atp2c1, Atp6ap1, Atraid, Axl, B2m, B3glct, B4galnt4, Bag2, Banf2, Bax, Bcat2, Bckdk, Bcl3, Bend4, Bex3, Bex4, Bgn, Bhlhb9, Bhmt, Bicd2, Bicra, Bik, Blnk, Blvrb, Bmp3, Bmp4, Bmp8a, Bmp8b, Bok, Bpifa1, Brms1l, Bst2, Btbd3, C1d, C1qa, C1qc, C1rl, C4bp-ps1, Cacna1b, Calr4, Capn1, Ca5b, Caskin2, Casp1, Cav1, Cav2, Cbx6, Ccdc120, Ccdc137, Ccdc159, Ccdc25, Ccin, Ccr2, Ccr4, Ccrl2, Ccser2, Cct8l1, Cd109, Cd163, Cd200, Cd209c, Cd209f, Cd274 (PMID 34319233)
- Cd300lg, Cd36, Cd37, Cd46, Cd47, Cd55, Cd59a, Cd59b, Cd81, Cd9, Cdc42ep5, Cdc42se2, Cdh12, Cdh9, Cdhr1, Cdk18, Cdkn2b, Celf2, Ces1d, Ces3a, Ces4a, Chchd10, Chd7, Chmp5, Chrm1, Chrm4, Chrm5, Chrnb4, Cilp, Cited1, Cited2, Cldn13, Cldn14, Cldn23, Cldn34c1, Cldn34c4, Clec12b, Clec18a, Clic6, Cln5, Clstn2, Clu, Cmbl, Cnga1, Cnksr3, Cntn1, Cntnap4, Cntnap5a, Col11a1, Col15a1, Col26a1, Col27a1, Col6a3, Col9a3, Colq, Comt, Copz2, Cox15, Cox7b, Cpe, Cplx4, Cpt1a, Cpxm1, Crb1, Creb3l1, Creg1, Crisp4, Crtc3, Csf1, Csf2rb2, Csrnp1, Cst12, Cst13, Cst9, Ctdsp1, Ccn2, Ctsb, Ctsc, Ctsd, Cux2, Cxcl14, Cyb5d1, Cyb5r1, Cyp26b1, Cyp2j13, Cyp3a57, Cyp4f13, Cyp4f16, Cyp4f40, Cyp51, Cypt4, Ccn1, D16Ertd519e, Daam2, Dab2, Dapl1, Dcc, Dcn, Ddah1, Ddah2, Ddit4, Ddr1, Ddx19a, Ddx3x, Defb15, Defb19, Defb30, Defb36, Defb45, Dennd6b, Dhrs7, Diaph2, Diras2, Dmrta1, Dmrtc1b, Dnajc19, Dse, Dsg1c, Dusp10, Dusp21, Dusp28, Dusp3, Dyrk4, Dzip1l, Eaf1, Eaf2, Ebf3, Ebp, Ece1, Echdc3, Echs1, Eci2, Ecm2, Edrf1, Efna5, Efnb1, Efnb2, Egln3, Ehmt1, Elavl2, Elf3, Ell3, Elmo1, Emcn, Emp1, Enc1, Eng, Enpp2, Enpp5, Epas1, Hlf (PMID 34319233)
- Ephx1, Etd, Etnk2, Ets1, F13a1, F8a, Fabp3, Fads1, Fads2, Faiml, Fam168a, Mims2, Fam222a, Fam3c, Sack1f, Fam89a, Fam90a1a, Fat1, Fbxl6, Fbxo2, Fbxo27, Fbxo39, Fcgrt, Fcrl2, Fdps, Fez2, Fgf15, Fgf18, Fgf9, Fgfr2, Fgl2, Fhl1, Fkbp9, Flnb, Fmo1, Fndc8, Folr1, Frem2, Frmd6, Frmpd1, Frrs1l, Fstl5, Ftl1, Fundc1, Fundc2, Furin, Fxyd1, Fxyd6, Fyn, Fzd6, G6bos, Gabpb1, Galc, Gamt, Gapt, Garin3, Garin4, Gas6, Gata1, Gatm, Gbp9, Gcc1, Gcdh, Gcm1, Gda, Gins3, Gipc3, Gldnos, Glmp, Glrx, Gng11, Gng12, Golm1, Gpc6, Gpm6b, Gpr50, Gpr6, Gprasp2, Gprc5b, Gpt2, Grb2, Grhpr, Grm7, Grn, Gsta3, Gstk1, Gstm1, Gstm6, Gstm7, Gxylt2, Gyg1, H2ac1, H2bc4, H2-T3, H6pd, Hacd4, Hadh, Hal, Hao2, Haus2, Haus7, Hbegf, Hdac11, Hdac6, Hddc2, Heatr3, Hebp2, Hemgn, Hes1, Hes2, Hfe, Hgf, Hgsnat, Hhat, Hhipl2, Hmgb3, Hmgcl, Hmgcs2, Hmgn5, Hmox1, Hoxc9, Hoxd11, Hoxd9, Hpgd, Hprt1, Hr, Hrh2, Hrh3, Hsd17b10, Hsd17b11, Hspa12b, Hspb8, Htra3, Idh2, Ids, Igf2r, Igfbp2, Igfbp6, Igfbp7, Igsf9, Iigp1, Ikbip, Il10rb, Il17a, Il22, Inhbb, Inpp1, Ippk, Iqcf6, Iqgap3 (PMID 34319233)
- Irgm2, Irx5, Isoc1, Itfg2, Itga11, Itgb5, Itgb6, Itih2, Itpr3, Itpripl1, Ivd, Jkamp, Jtb, Jup, Kank1, Kank2, Kbtbd3, Kbtbd6, Kbtbd7, Kcnab1, Kcnip1, Kcnj13, Kcnk1, Kcnn4, Kcnt1, Kctd12, Kctd14, Kif15, Klf3, Klf5, Klf6, Klhdc7a, Klhdc8a, Klhl36, Klk1b7-ps, Klrg2, Kremen2, Krt23, Krt6a, L1td1, Lactb, Lama3, Lamc2, Lamp2, Laptm5, Lcn11, Lcn2, Ldb2, Ldhb, Lefty2, Lemd1, Leng9, Leprot, Lgals9, Lgmn, Lhfpl2, Lhx4, Litaf, Lmtk3, Lncbate1, Lonrf3, Lpar3, Lrig3, Lrp1, Lrp10, Lrrc14b, Lrrc4c, Lrrc69, Lrrc75a, Lrrd1, Lsr, Ltbp1, Ly75, Lynx1, Lypd5, Lyplal1, Lzts2, Mageb16, Mageb3, Mageb5, Maged2, Magt1, Malt1, Map2k3os, Map6d1, Mapkapk3, Mapt, Marcks, Mbnl1, Mccc2, Mcoln2, Mcrip2, Med12l, Medag, Tlnrd1, Mex3b, Mfge8, Mfsd1, Slc68a1, Mfsd2b, Mgarp, Mgst1, Mgst2, Mid1ip1, Mif, Mir1249, Mir3064, Mir6958, Mrtfb, Mllt3, Mllt6, Mlph, Mmd2, Mnx1, Mocs1, Mospd2, Mpeg1, Mpv17l2, Mrc1, Mrgbp, Mrgpra2b, Mro, Mrpl49, Kdg4, Msmo1, Msrb1, Msrb2, Msx3, Mtnr1a, Mxd3, Myc, Myh11, Myh2, Myl9, Myo5c, Myoz3, N4bp2l1, Nalcn, Nampt, Nat8f5, Nckap5l, Ncoa7, Ndrg1, Ndrg2, Nenf, Neurl1b, Nfil3, Nfx1, Nhlh2, Nhlrc2 (PMID 34319233)

Compound: Diethylhexyl Phthalate (MeSH D004051)
